RHEA:55816: a bacteriochlorophyllide d + S-adenosyl-L-methionine + H2O = a 7(1)-hydroxybacteriochlorophyllide d + 5'-deoxyadenosine + L-methionine + H(+)

Left side:
- a bacteriochlorophyllide d [bacteriochlorophyllide d(1−)]: CHEBI:90955; formula C31H27MgN4O4R2, charge -1; SMILES *CC1=C(C)C2=[N+]3C1=Cc1c(*)c4c5n1[Mg-2]31n3c(c(C)c(C(C)O)c3=C2)=CC2=[N+]1C(=C5CC4=O)[C@@H](CCC(=O)[O-])[C@@H]2C
- S-adenosyl-L-methionine [S-adenosyl-L-methionine zwitterion]: CHEBI:59789; formula C15H23N6O5S, charge 1; SMILES C[S+](CC[C@H]([NH3+])C(=O)[O-])C[C@H]1O[C@@H](n2cnc3c(N)ncnc32)[C@H](O)[C@@H]1O
- H2O [water]: CHEBI:15377; formula H2O, charge 0; SMILES O
Right side:
- a 7(1)-hydroxybacteriochlorophyllide d [71-hydroxybacteriochlorophyllide d(1−)]: CHEBI:139240; formula C31H27MgN4O5R2, charge -1; SMILES *CC1=C(CO)C2=[N+]3C1=Cc1c(*)c4c5n1[Mg-2]31n3c(c(C)c(C(C)O)c3=C2)=CC2=[N+]1C(=C5CC4=O)[C@@H](CCC(=O)[O-])[C@@H]2C
- 5'-deoxyadenosine: CHEBI:17319; formula C10H13N5O3, charge 0; SMILES C[C@H]1O[C@@H](n2cnc3c(N)ncnc32)[C@H](O)[C@@H]1O
- L-methionine [L-methionine zwitterion]: CHEBI:57844; formula C5H11NO2S, charge 0; SMILES CSCC[C@H]([NH3+])C(=O)[O-]
- H(+) [hydron]: CHEBI:15378; formula H, charge 1; SMILES [H+]
Reaction SMILES (left to right): *CC1=C(C)C2=[N+]3/C1=C\C1=C(/*)C4=C5C(=C6[C@@H](CCC(=O)[O-])[C@H](C)C7=[N+]6[Mg-2]3(N51)N1/C(=C\7)C(C)=C(C(C)O)/C1=C/2)CC4=O.C[S+](CC[C@H]([NH3+])C(=O)[O-])C[C@H]1O[C@@H](N2C=NC3=C2N=CN=C3N)[C@H](O)[C@@H]1O.[H]O[H]>>*CC1=C(CO)C2=[N+]3/C1=C\C1=C(/*)C4=C5C(=C6[C@@H](CCC(=O)[O-])[C@H](C)C7=[N+]6[Mg-2]3(N51)N1/C(=C\7)C(C)=C(C(C)O)/C1=C/2)CC4=O.C[C@H]1O[C@@H](N2C=NC3=C(N)N=CN=C32)[C@H](O)[C@@H]1O.CSCC[C@H]([NH3+])C(=O)[O-].[H+]
Status: approved, chemically balanced.
Cross-references: MetaCyc RXN-18423
Comment: RHEA:55816 part of RHEA:55812

Literature: PMID:27994052
